SynGO synapse annotation of Slc6a5
Organism: Rattus norvegicus
Type: Gene Ontology causal activity model
Rationale: Using electron microscopy and an antibody specific for GLYT2, GLYT2 is found in presynaptic terminals of the ventral horn of the spinal cord (Fig 5B) and terminals of golgi cells in the cerebellum (Fig 7C). 16/5/2017 Pim - Expert observes the immuno-EM staining in the presynaptic plasma membrane. Moreover, the function of the protein is pumping glycine across the plasma membrane. This also justifies the addition of "glycinergic" in the synapse type information.. Experimental description: "Three rats (Wistar strain, Mellegaard Hansen, Denmark) were deeply anesthetized with pentobarbital (100 mglkg)..."

Annotated activities:
1. activity of Slc6a5 [electron microscopy, immunodetection assay: PMID 7751957]
   occurs in: presynaptic membrane (part of glycinergic synapse (part of cerebellum)) [PMID 7751957]
2. activity of Slc6a5 [electron microscopy, immunodetection assay: PMID 7751957]
   occurs in: presynaptic membrane (part of glycinergic synapse (part of spinal cord)) [PMID 7751957]

Gene products: Slc6a5